phosphonoacetaldehyde hydrolase (EC 3.11.1.1): catalytic mechanism

Phoshonoacetaldehyde hydrolase (phosphonatase) from Bacillus cereus catalyses the hydrolytic P-C bond cleavage of phosphonoacetaldehyde (Pald) to form orthophosphate and acetaldehyde. It is a process involved in metabolism in bacteria.
Reference protein: Phosphonoacetaldehyde hydrolase, phnX (O31156) of Bacillus cereus
Reaction: water (CHEBI:15377) + phosphonoacetaldehyde(1-) (CHEBI:58383) => acetaldehyde (CHEBI:15343) + hydrogenphosphate (CHEBI:43474) + hydron (CHEBI:15378)

Catalytic residues:
- Ala11 (Ala14 in PDB 1rql chain A, CATH 3.40.50.1000), main-C: metal ligand
- Met46 (Met49 in PDB 1rql chain A, CATH 1.10.150.240): activator, electrostatic stabiliser, hydrogen bond acceptor
- His53 (His56 in PDB 1rql chain A, CATH 1.10.150.240): hydrogen bond acceptor, hydrogen bond donor, proton acceptor, proton donor
- Arg157 (Arg160 in PDB 1rql chain A, CATH 3.40.50.1000): electrostatic stabiliser, hydrogen bond donor
- Asp183 (Asp186 in PDB 1rql chain A, CATH 3.40.50.1000): metal ligand
- Ala42 (Ala45 in PDB 1rql chain A, CATH 1.10.150.240), main-C: electrostatic stabiliser, hydrogen bond acceptor
- Asp9 (Asp12 in PDB 1rql chain A, CATH 3.40.50.1000): hydrogen bond acceptor, metal ligand, nucleofuge, nucleophile
- Lys50 (Lys53 in PDB 1rql chain A, CATH 1.10.150.240): covalently attached, electron pair acceptor, electron pair donor, hydrogen bond acceptor, hydrogen bond donor, nucleofuge, nucleophile, polar interaction, proton acceptor, proton donor

Mechanism proposal 1 (rating 3 of 3): This reaction proceeds via a Schiff-base intermediate. The nitrogen atom of side-chain Lys 53 nucleophilically attacks the carbonyl of Pald. The oxygen atom is then protonated by Lys 53. An extensive hydrogen bond network between the backbone carbonyl of Ala 45, Met 49, water and His 56 increases the basicity of His 56. A second nucleophilic attack by the N atom of Lys 53 creates C=N and a leaving group hydroxide which is protonated as it leaves by a water molecule, which in turn is protonated by His 56. The side-chain oxygen atom of the carbonyl of Asp 12 then nucleophilically attacks the P atom of the substrate, breaking the C-P bond, and pushing electrons up to the N atom of Lys 53. Nucleophilic attack of Lys 53 reforms the C=N bond, causing the C2 atom to deprotonate a water molecule, activating it. This water molecule then nucleophilically attacks P, breaking the P-OAsp 12 bond and forming the orthophosphate. His 56 deprotonates a water molecule, which in turn deprotonates a second water molecule, activating it for nucleophilic attack on the C1 atom, breaking the C=N bond. The hydroxyl now attached to C1 is then deprotonated by the N atom of Lys 53. The oxygen atom attached to C1 then nucleophilically attacks the C1 atom again, this time completely breaking the C-NLys 53 bond, forming the aldehyde.
Step 1. Lys53 attacks the carbonyl carbon of the phosphonoacetaldehyde aldehyde in a nucleophilic addition.
Step 2. The oxyanion deprotonates the covalently attached Lys53.
Step 3. Lys53 initiates an elimination that results in the loss of the alcohol group, which deprotonates a water which in turn deprotonates His56.
Step 4. Asp12 attacks the phosphate of the covalently bound intermediate in a nucleophilic substitution that cleaved the C-P bond and results in a phosphorylated Asp12 and alkylated Lys53
Step 5. Lys53 initiates a double bond rearrangement that causes the reduction of the C=C in the alkylated intermediate and deprotonates water. The activated water attacks the phosphate in a nucleophilic substitution that releases Asp12 and the phosphate product.
Step 6. His56 deprotonates water, which deprotonates a second water, which attacks the carbon of the C=N bond in a nucleophilic addition.
Step 7. Lys53 deprotonates the newly formed alcohol group.
Step 8. The oxyanion initiates an elimination that releases the acetaldehyde product and regenerates the active site Lys53.
Chemical components: bimolecular nucleophilic addition, enzyme-substrate complex formation, intermediate terminated, inferred reaction step, overall product formed, bimolecular nucleophilic substitution, native state of enzyme regenerated, enzyme-substrate complex cleavage, proton relay, unimolecular elimination by the conjugate base, intermediate collapse, dehydration, overall reactant used, schiff base formed, intermediate formation, proton transfer
References: Analysis of the Substrate Specificity Loop of the HAD Superfamily Cap Domain†,‡ (PMID:15005616); Investigation of Metal Ion Binding in Phosphonoacetaldehyde Hydrolase Identifies Sequence Markers for Metal-Activated Enzymes of the HAD Enzyme Superfamily†,‡ (PMID:15109258); X-ray Crystallographic and Site-directed Mutagenesis Analysis of the Mechanism of Schiff-base Formation in Phosphonoacetaldehyde Hydrolase Catalysis (PMID:14670958); doi:10.1021/bi001171j; The enzymatic conversion of phosphonates to phosphate by bacteria. (PMID:23830682)
